Relations of Homo sapiens SLC38A11 in Comparative Toxicogenomics Database, through Pathway Commons

SLC38A11 is affected by 17beta-estradiol [PMID 20106945, 22574217]; 2,3,7,8-tetrachlorodibenzodioxine [PMID 20106945, 21632981]; O-methyleugenol [PMID 32234424]; aflatoxin B1 [PMID 20106945, 21632981]; amiodarone [PMID 19774075]; azathioprine [PMID 22623647]; benzo[a]pyrene [PMID 20106945, 21632981, 27901495, 32234424]; copper(II) sulfate [PMID 19549813]; cyclosporin A [PMID 20106945, 21632981, 25562108]; paracetamol [PMID 22230336]; quercetin [PMID 21632981]; silicon dioxide [PMID 25895662]; tris(2-butoxyethyl) phosphate [PMID 29024780]; vorinostat [PMID 27188386].